Reaction: H(+) + ADP + (2R)-2,3-bisphosphoglycerate = ATP + (2R)-3-phosphoglycerate
Mass and charge balanced.
Compounds:
- H(+) (MNXM1; mnx:PROTON), H, charge 1, SMILES [H+]
- ADP (MNXM40333; chebi:456216), C10H12N5O10P2, charge -3, SMILES NC1=NC=NC2=C1N=CN2[C@@H]1O[C@H](COP(=O)([O-])OP(=O)([O-])[O-])[C@@H](O)[C@H]1O
- (2R)-2,3-bisphosphoglycerate (MNXM892; chebi:58248), C3H3O10P2, charge -5, SMILES O=C([O-])[C@@H](COP(=O)([O-])[O-])OP(=O)([O-])[O-]
- ATP (MNXM3; chebi:30616), C10H12N5O13P3, charge -4, SMILES NC1=NC=NC2=C1N=CN2[C@@H]1O[C@H](COP(=O)([O-])OP(=O)([O-])OP(=O)([O-])[O-])[C@@H](O)[C@H]1O
- (2R)-3-phosphoglycerate (MNXM727604; chebi:58272), C3H4O7P, charge -3, SMILES O=C([O-])[C@H](O)COP(=O)([O-])[O-]

The same reaction in each source database:
- ModelSEED: ADP + H+ + DPG = ATP + 3-Phosphoglycerate

Names: PHOSGLYPHOS-RXN; reac_558

Source identifiers: ModelSEED rxn30746
MetaNetX MNXR179384
